OST6, Ost6p (Saccharomyces cerevisiae S288c)
============================================

Lipid-related gene in the LIPID MAPS Proteome Database (LMP007019). Gene ID 854989. UniProt Q03723.

Synonyms: -
EC Number: 2.4.99.18
Biophysicochemical Properties: Redox potential: E(0) is -275 mV. ;
Biophysicochemical Properties: Redox potential: E(0) is -275 mV. {ECO:0000269 PubMed:19549845};
Catalytic Activity: Dolichyl diphosphooligosaccharide + [protein]- L-asparagine = dolichyl diphosphate + a glycoprotein with the oligosaccharide chain attached by N-beta-D-glycosyl linkage to a protein L-asparagine.
Function: Essential subunit of the N-oligosaccharyl transferase (OST) complex which catalyzes the transfer of a high mannose oligosaccharide from a lipid-linked oligosaccharide donor to an asparagine residue within an Asn-X-Ser/Thr consensus motif in nascent polypeptide chains. Can participate in redox reactions and is able to catalyze dithiol-disulfide exchange reactions with other proteins, albeit with relatively low efficiency. May form transient disulfide bonds with nascent polypeptides in the endoplasmic reticulum and thereby promote efficient glycosylation. N-glycosylation occurs cotranslationally and the complex associates with the Sec61 complex at the channel-forming translocon complex that mediates protein translocation across the endoplasmic reticulum (ER). All subunits are required for a maximal oligosaccharyl transferase activity
Function: Essential subunit of the N-oligosaccharyl transferase (OST) complex which catalyzes the transfer of a high mannose oligosaccharide from a lipid-linked oligosaccharide donor to an asparagine residue within an Asn-X-Ser/Thr consensus motif in nascent polypeptide chains. Can participate in redox reactions and is able to catalyze dithiol-disulfide exchange reactions with other proteins, albeit with relatively low efficiency. May form transient disulfide bonds with nascent polypeptides in the endoplasmic reticulum and thereby promote efficient glycosylation. N-glycosylation occurs cotranslationally and the complex associates with the Sec61 complex at the channel-forming translocon complex that mediates protein translocation across the endoplasmic reticulum (ER). All subunits are required for a maximal oligosaccharyl transferase activity. {ECO:0000269 PubMed:19549845}.
Pathway: Protein modification; protein glycosylation.
Similarity: Belongs to the OST3/OST6 family
Similarity: Belongs to the OST3/OST6 family. {ECO:0000305}.
Similarity: Contains 1 thioredoxin domain
Similarity: Contains 1 thioredoxin domain. {ECO:0000305}.
Subcellular Location: Endoplasmic reticulum membrane {ECO:0000250}; Multi-pass membrane protein .
Subcellular Location: Endoplasmic reticulum membrane {ECO:0000250}; Multi-pass membrane protein {ECO:0000250}.
Subunit: Component of the oligosaccharyltransferase (OST) complex, which appears to exist in two assemblies comprising OST1, OST2, OST4, OST5, STT3, SWP1, WPB1, and either OST3 or OST6. May interact directly with OST1, OST2, OST4, STT3, WBP1 and SWP1
Subunit: Component of the oligosaccharyltransferase (OST) complex, which appears to exist in two assemblies comprising OST1, OST2, OST4, OST5, STT3, SWP1, WPB1, and either OST3 or OST6. May interact directly with OST1, OST2, OST4, STT3, WBP1 and SWP1. {ECO:0000269 PubMed:10358084}.
KEGG pathways: Metabolic pathways; N-Glycan biosynthesis; N-glycosylation by oligosaccharyltransferase; Protein processing in endoplasmic reticulum; Various types of N-glycan biosynthesis
GO function: transferase activity, transferring glycosyl groups (IEA)
GO process: protein complex assembly (IMP); protein N-linked glycosylation via asparagine (IMP)
GO component: integral component of membrane (IEA); oligosaccharyltransferase complex (IPI)
Domains: Magnesium transporter protein 1; Oligosaccharyl transferase complex, subunit OST3/OST6; Thioredoxin-like fold